Pathway: protein lipoylation via endogenous pathway
Organism: Salmonella agona (strain SL483)

Class: Protein modification

Sub-pathway: protein N(6)-(lipoyl)lysine from octanoyl-[acyl-carrier-protein]
Step 2 of 2: Lipoyl synthase, gene lipA (SeAg_B0674), UniProt B5EZ72, EC 2.8.1.8
  [[Fe-S] cluster scaffold protein carrying a second [4Fe-4S](2+) cluster] + N(6)-octanoyl-L-lysyl-[protein] + 2 oxidized [2Fe-2S]-[ferredoxin] + 2 S-adenosyl-L-methionine + 4 H(+) = [[Fe-S] cluster scaffold protein] + N(6)-[(R)-dihydrolipoyl]-L-lysyl-[protein] + 4 Fe(3+) + 2 hydrogen sulfide + 2 5'-deoxyadenosine + 2 L-methionine + 2 reduced [2Fe-2S]-[ferredoxin] [RHEA:16585]
  Cofactors: [4Fe-4S] cluster
  Location: Cytoplasm
  Evidence for the pathway: by sequence model
